An enzyme

Reaction
(6E,10E)-geranyllinalool + [reduced NADPH---hemoprotein reductase] + O2 = (3E,7E)-4,8,12-trimethyltrideca-1,3,7,11-tetraene + [oxidized NADPH---hemoprotein reductase] + but-3-en-2-one + 2 H2O

Reactions in KEGG
(E,E)-Geranyllinalool + [Reduced NADPH---hemoprotein reductase] + Oxygen <=> (E,E)-4,8,12-Trimethyltrideca-1,3,7,11-tetraene + But-3-en-2-one + [Oxidized NADPH---hemoprotein reductase] + 2 H2O (R10562)

Substrates
(6E,10E)-geranyllinalool; [reduced NADPH---hemoprotein reductase]; O2

Products
(3E,7E)-4,8,12-trimethyltrideca-1,3,7,11-tetraene; [oxidized NADPH---hemoprotein reductase]; but-3-en-2-one; H2O

Pathways
Diterpenoid biosynthesis (map00904)
Biosynthesis of secondary metabolites (map01110)

The enzyme described above: trimethyltridecatetraene synthase
EC 1.14.14.58
Class: Oxidoreductases > Acting on paired donors, with incorporation or reduction of molecular oxygen > With reduced flavin or flavoprotein as one donor, and incorporation of one atom of oxygen into the other donor
Systematic name: (6E,10E)-geranyllinalool,[reduced NADPH---hemoprotein reductase]:oxygen oxidoreductase
Also called: CYP82G1; CYP92C5; CYP92C6; DMNT/TMTT homoterpene synthase

Comment
A cytochrome P-450 (heme-thiolate) protein isolated from the plants Arabidopsis thaliana (thale cress) and Zea mays (maize). It forms this C16 homoterpene in response to herbivore attack. In vitro some variants of the enzyme also convert (3S,6E)-nerolidol to (3E)-4,8-dimethylnona-1,3,7-triene (see EC 1.14.14.59, dimethylnonatriene synthase).

Orthologs
trimethyltridecatetraene/dimethylnonatriene synthase (CYP82G1, K17961): Arabidopsis CYP82G1
trimethyltridecatetraene/dimethylnonatriene synthase (CYP92C5, K22639)
trimethyltridecatetraene synthase (CYP92C6, K22640)

History
EC 1.14.14.58 created 2018

References
Lee S et al. Herbivore-induced and floral homoterpene volatiles are biosynthesized by a single P450 enzyme (CYP82G1) in Arabidopsis. Proc Natl Acad Sci U S A 107:21205-10 (2010) PMID:21088219
Richter A et al. Characterization of Biosynthetic Pathways for the Production of the Volatile Homoterpenes DMNT and TMTT in Zea mays. Plant Cell 28:2651-2665 (2016) PMID:27662898
